Organism: Homo sapiens

## Subunits
Syntaxin-6 (STX6, UniProt O43752). Involved in intracellular vesicle trafficking.
Vesicle-associated membrane protein 3 (VAMP3, UniProt Q15836). SNARE involved in vesicular transport from the late endosomes to the trans-Golgi network.
Vesicle-associated membrane protein 4 (VAMP4, UniProt O75379). Involved in the pathway that functions to remove an inhibitor (probably synaptotagmin-4) of calcium-triggered exocytosis during the maturation of secretory granules. May be a marker for this sorting pathway that is critical for remodeling the secretory response of granule
Vesicle-associated membrane protein 8 (VAMP8, UniProt Q9BV40). SNAREs, Soluble N-ethylmaleimide-sensitive factor-attachment protein receptors, are essential proteins for fusion of cellular membranes. SNAREs localized on opposing membranes assemble to form a trans-SNARE complex, an extended, parallel four alpha-helical bundle that drives membrane fusion. VAMP8 is a SNARE involved in autophagy through the direct control of autophagosome membrane fusion with the lysososome membrane. Also required for dense-granule secretion in platelets. Plays also a role in regulated enzyme secretion in pancreatic acinar cells. Involved in the abscission of the midbody during cell division, which leads to completely separate daughter cells. Involved in the homotypic fusion of early and late endosomes.

Enzyme or complex: SNARE complex (VAMP3, VAMP4, VAMP8, STX6)